rhol (ZFIN:ZDB-GENE-070424-6)
Organism: Danio rerio
Type: Gene Ontology causal activity model

Annotated activities:
- rhol has photoreceptor activity [direct assay: PMID 27811293]
- rhol has retinal binding [direct assay: PMID 27811293]